The O-glycosylation pathway and a summary of the effects of GALNT6 expression in LS174T colon adenocarcinoma cells
Pleiotropic effects of O-glycosylation in colon cancer. Liping Zhang, et al. J Biol Chem. 2018 Jan 26;293(4):1315-1316. PMC5787807, Figure 1

The O-glycosylation pathway and a summary of the effects of GALNT6 expression in LS174T colon adenocarcinoma cells. A, shown are the major pathways and enzymes involved in the synthesis of mucin-type O-linked glycans. O-Glycan structures typically seen in cancerous tissues are in the orange-shaded boxes. B, summary of the changes observed in LS174T colon adenocarcinoma cells with and without GALNT6 expression.
